TGM6 (Homo sapiens): relations recorded in Comparative Toxicogenomics Database

TGM6 is affected by 4,4'-sulfonyldiphenol [PMID 31601247]; aflatoxin B1 [PMID 27153756]; atrazine [PMID 22378314]; benzo[a]pyrene [PMID 27901495]; urethane [PMID 28818685]; valproic acid [PMID 29154799].